Working Model for Multifunctional Proteins PHB and REAPHB and REA are able to interact with each other to form hetero-oligomers
A Repressive Role for Prohibitin in Estrogen Signaling. Bin He, et al. Mol Endocrinol. 2008 Feb;22(2):344-360. PMC2234581, F8

Working Model for Multifunctional Proteins PHB and REAPHB and REA are able to interact with each other to form hetero-oligomers. There is equilibrium between homomer and heteromer forms of PHB and REA. We propose that, only when they are not paired, PHB and REA can function as transcriptional regulators for a variety of transcriptional factors, including ERα (), E2F1 (), PR-B, and AR (). On the other hand, the hetero-oligomers of PHB and REA exert other functions, such as mitochondrial chaperones () and B-cell receptor-associated proteins (). Moreover, it has been reported that PHB acts as a vascular marker of adipose tissue (), inhibitor of pyruvate carboxylase (), propigmentation effector (), and plays critical role in Ras signaling pathway (). It remains unknown whether REA is also involved in these biological processes as PHB partner.
